Candidate Homo sapiens genes, from OCR of the figure and alias matching: VCAM1, ICAM1, MTOR, PTEN, F3, CD80, TF

Caption: Proposed mechanism for the role of sEVs in APS pathogenesis. Proposed mechanism for sEVs-derived miRNA in APS pathogenesis. Activated platelet release sEVs that are going into endothelial and monocyte cells. Inside sEVs there is an upregulation of miR-483-3p and a downregulation of miR-326. In endothelial cells, miR-483-3p targets PTEN inducing an upregulation of PI3K-AKT-mTOR and NF-ҡB pathway producing endothelial proliferation and dysfunction with high levels of VCAM-1, ICAM-1, END-1 and tissue factor. Low levels of miR-326 provoke a monocyte activation by the upregulation of its target gene (NOTCH1) and co-stimulatory factors (CD80). Inflammatory response regulated also by NF-ҡB pathway increase in cytokines production (MCP-1 and IL-12) and procoagulant factors (tissue factor).
Paper: Small-Extracellular-Vesicle-Derived miRNA Profile Identifies miR-483-3p and miR-326 as Regulators in the Pathogenesis of Antiphospholipid Syndrome (APS). Cristina Solé, et al. Int J Mol Sci. 2023 Jul;24(14):11607. PMC10380201, F7
Pathway figure: Small-Extracellular-Vesicle-Derived miRNA Profile Identifies miR-483-3p and miR-326 as Regulators in the Pathogenesis of Antiphospholipid Syndrome (APS)
